Ces1e (MGI:MGI:95432)
GO-CAM causal activity model. Organism: Mus musculus.

Annotated activities:
- Ces1e has carboxylesterase activity; occurs in lung [direct assay: PMID 4084216]
- Ces1e has carboxylesterase activity; occurs in liver [direct assay: PMID 4084216]